DBH-AS1 (Homo sapiens): relations recorded in Comparative Toxicogenomics Database

DBH-AS1 is affected by Lasiocarpine [PMID 32234424]; N-Nitrosopyrrolidine [PMID 32234424]; N-methyl-4-phenylpyridinium [PMID 24810058]; O-methyleugenol [PMID 32234424]; aflatoxin B1 [PMID 27153756, 32234424]; benzo[a]pyrene [PMID 32234424]; monobenzyl phthalate [PMID 29385630]; perfluorononanoic acid [PMID 32588087]; propofol [PMID 35238236]; quercetin [PMID 21632981]; sodium arsenite [PMID 29301061]; valproic acid [PMID 29154799].